The inhibition of calpains ameliorates vascular restenosis through MMP2/TGFB1 pathway
The inhibition of calpains ameliorates vascular restenosis through MMP2/TGF-β1 pathway. Lianghu Tang, et al. Sci Rep. 2016;6:29975. PMC4958998, F7

In vascular restenosis, the functional balance of calpastatin and calpains was disturbed, leading to the activation of MMP2/TGF-β1 signalling. It is well known that the MMP2/TGF-β1 pathway is closely related to the proliferation and migration of VSMCs and collagen synthesis. Using TG mice, specific siRNAs against calpain-1/2, AdMMP2, and simvastatin, we revealed that calpastatin induction and calpains inhibition suppress the expression of MMP2/TGF-β1, subsequently preventing the proliferation and migration of VSMCs and collagen synthesis, finally attenuating vascular restenosis. Most importantly, calpain-1 is the major molecule in the development of vascular restenosis by influencing all aspects. In contrast, calpain-2 only played an auxiliary role in restenosis processes by enhancing VSMC migration. Moreover, simvastatin may inhibit the expression of calpain-1/2 by accelerating HIF-1α degradation to attenuate vascular restenosis. TG, calpastatin transgene; VSMCs, vascular smooth muscle cells; PDGF, platelet-derived growth factor; MMP2, matrix metalloproteinase 2; MT1MMP, membrane type matrix metalloproteinase-1; TIMP2, tissue inhibitor of matrix metalloproteinase-2; TGF-β1, transforming growth factor-β1. TG, calpastatin transgene; siRNA, small interfering RNA; AdMMP2, adenoviral vector carrying MMP2; PDGF, platelet-derived growth factor; MMP2, matrix metalloproteinase 2; MT1MMP, membrane-type matrix metalloproteinase-1; TIMP2, tissue inhibitor of matrix metalloproteinase-2; TGF-β1, transforming growth factor-β1.

Candidate Mus musculus genes, from OCR of the figure and alias matching: Hif1a, Tg, Timp2
